Organism: Dechloromonas aromatica (strain RCB)

Sub-pathway: L-seryl-tRNA(Sec) from L-serine and tRNA(Sec)
Step 1 of 1: Serine--tRNA ligase, gene serS (Daro_1300), UniProt Q47GH9, EC 6.1.1.11
  tRNA(Ser) + L-serine + ATP = L-seryl-tRNA(Ser) + AMP + diphosphate + H(+) [RHEA:12292]
  tRNA(Sec) + L-serine + ATP = L-seryl-tRNA(Sec) + AMP + diphosphate + H(+) [RHEA:42580]
  Location: Cytoplasm
  Evidence for the pathway: by sequence model

Pathway: selenocysteinyl-tRNA(Sec) biosynthesis (aminoacyl-trna biosynthesis) in Dechloromonas aromatica (strain RCB).
